3-hydroxy-2-naphthoic acid
Homo sapiens, Comparative Toxicogenomics Database, MeSH C021303

Interactions in context:
- 3-hydroxy-2-naphthoic acid binds to and results in increased activity of GPR35 protein (PMID 20826425)
